Ubiquitin E3 ligase (Neurl2, Tceb1, Tceb2, Cul5, Rbx1)
Mus musculus, CORUM

Ubiquitin E3 ligases covalently attach ubiquitin to a lysine residue on a target protein. Polyubiquitination marks proteins for degradation by the proteasome. In the differentiating myofibers, the RING-type ubiquitin E3 ligase (containing Neurl2, Tceb1, Tceb2, Cul5 and Rbx1) regulates the levels of sarcolemma-associated beta-catenin by mediating its degradation via the proteasome. Expression of beta-catenin mutants that reduce the binding of Ozz to endogenous beta-catenin leads to Mb-beta-catenin accumulation and myofibrillogenesis defects similar to those observed in Ozz None myocytes.

Synonyms: Ozz-E3
Functions: protein ubiquitination; proteasome-mediated ubiquitin-dependent protein catabolic process; ubiquitin-dependent protein catabolic process; skeletal muscle tissue development; striated muscle tissue development
Purification: coimmunoprecipitation
Reference: PMID 14960280

Subunits (5):
- Rbx1 (ring-box 1): E3 ubiquitin-protein ligase RBX1
- Elob (elongin B): Transcription elongation factor B polypeptide 2
- Eloc (elongin C): Transcription elongation factor B polypeptide 1
- Cul5 (cullin 5): Cullin-5
- Neurl2 (neuralized E3 ubiquitin protein ligase 2): Neuralized-like protein 2
